ECM31 (SGD:S000000380)
GO-CAM causal activity model. Organism: Saccharomyces cerevisiae S288C.

Annotated activities:
- ECM31 has 3-methyl-2-oxobutanoate hydroxymethyltransferase activity [mutant phenotype: PMID 11154694]
- ECM31 acts in pantothenate biosynthetic process [mutant phenotype: PMID 11154694]
Other statements:
- ECM31 (located in mitochondrion) [high throughput direct assay: PMID 14562095]